ABC-type thiamine transporter
EC 7.6.2.15
Class: Translocases > Catalysing the translocation of other compounds > Linked to the hydrolysis of a nucleoside triphosphate
Systematic name: ATP phosphohydrolase (ABC-type, thiamine-importing)
Also called: thiamin transporting ATPase; thiamine ABC transporter; thiamin ABC transporter; thiamine transporting ATPase; thiBPQ (gene names)

Reaction:
* ATP + H2O + thiamine-[thiamine-binding protein][side 1] = ADP + phosphate + thiamine[side 2] + [thiamine-binding protein][side 1]

Substrates:
* ATP; H2O; thiamine-[thiamine-binding protein][side 1]

Products:
* ADP; phosphate; thiamine[side 2]; [thiamine-binding protein][side 1]

Comment:
* ATP-binding cassette (ABC) type transporter, characterized by the presence of two similar ATP-binding domains/proteins and two integral membrane domains/proteins. The enzyme, characterized from the bacterium Salmonella typhimurium, is a heterodimeric complex that interacts with an extracytoplasmic substrate binding protein and functions to import thiamine, thiamine monophosphate and thiamine diphosphate.

Orthologs:
* thiamine transport system ATP-binding protein (thiQ, K02062): E. coli thiQ

History:
* EC 7.6.2.15 created 2019

References:
* Webb E et al. thiBPQ encodes an ABC transporter required for transport of thiamine and thiamine pyrophosphate in Salmonella typhimurium. J Biol Chem 273:8946-50 (1998) PMID:9535878
